# Tridihexethyl
KEGG compound C07861

[Properties]
Formula: C21H36NO
Exact mass: 318.2797
Mol weight: 318.5166

[Classification]
Anatomical Therapeutic Chemical (ATC) classification > A ALIMENTARY TRACT AND METABOLISM > A03 DRUGS FOR FUNCTIONAL GASTROINTESTINAL DISORDERS > A03A DRUGS FOR FUNCTIONAL GASTROINTESTINAL DISORDERS > A03AB Synthetic anticholinergics, quaternary ammonium compounds > A03AB08 Tridihexethyl
Drug groups > Neuropsychiatric agent > DG01491  Muscarinic cholinergic receptor antagonist > DG00037  Tridihexethyl

[Comment]
ATC code: A03AB08
Drug group: DG00037

[Cross-references]
CAS: 60-49-1
PubChem: 10063
ChEBI: 9701
NIKKAJI: J4.804F
